tek
Organism: Danio rerio
Protein name: Angiopoietin-1 receptor

Ligands in cell-cell communication lists:
angpt1: listed by CellChatDB, ConnectomeDB2025; ANGPT signalling; secreted signaling; inferred from the human pair; PMID 20651738, 12427764, 8980223, 8980224, 9723709
angpt2a: listed by CellChatDB, ConnectomeDB2025; ANGPT signalling; secreted signaling; inferred from the human pair; PMID 20651738, 9204896, 9723709
angpt4: listed by ConnectomeDB2025; inferred from the human pair; PMID 10051567, 15284220
angptl1a: listed by ConnectomeDB2025; inferred from the human pair; PMID 10051567
proca: listed by ConnectomeDB2025; inferred from the human pair; PMID 28005151
svep1 (Sushi, von Willebrand factor type A, EGF and pentraxin domain-containing protein 1): listed by ConnectomeDB2025; PMID 37097004